RHEA:58752: 1-hexadecanoyl-2-(7-oxoheptanoyl)-sn-glycero-3-phosphocholine + NADPH + H(+) = 1-hexadecanoyl-2-(7-hydroxyheptanoyl)-sn-glycero-3-phosphocholine + NADP(+)

Left side:
- 1-hexadecanoyl-2-(7-oxoheptanoyl)-sn-glycero-3-phosphocholine: CHEBI:134601; formula C31H60NO9P, charge 0; SMILES CCCCCCCCCCCCCCCC(=O)OC[C@H](COP(=O)([O-])OCC[N+](C)(C)C)OC(=O)CCCCCC=O
- NADPH [NADPH(4−)]: CHEBI:57783; formula C21H26N7O17P3, charge -4; SMILES NC(=O)C1=CN([C@@H]2O[C@H](COP(=O)([O-])OP(=O)([O-])OC[C@H]3O[C@@H](n4cnc5c(N)ncnc54)[C@H](OP(=O)([O-])[O-])[C@@H]3O)[C@@H](O)[C@H]2O)C=CC1
- H(+) [hydron]: CHEBI:15378; formula H, charge 1; SMILES [H+]
Right side:
- 1-hexadecanoyl-2-(7-hydroxyheptanoyl)-sn-glycero-3-phosphocholine [1-palmitoyl-2-(7-hydroxyheptanoyl)-sn-glycero-3-phosphocholine]: CHEBI:142748; formula C31H62NO9P, charge 0; SMILES CCCCCCCCCCCCCCCC(=O)OC[C@H](COP(=O)([O-])OCC[N+](C)(C)C)OC(=O)CCCCCCO
- NADP(+) [NADP(3−)]: CHEBI:58349; formula C21H25N7O17P3, charge -3; SMILES NC(=O)c1ccc[n+]([C@@H]2O[C@H](COP(=O)([O-])OP(=O)([O-])OC[C@H]3O[C@@H](n4cnc5c(N)ncnc54)[C@H](OP(=O)([O-])[O-])[C@@H]3O)[C@@H](O)[C@H]2O)c1
Reaction SMILES (left to right): [H]C(=O)CCCCCC(=O)O[C@H](COC(=O)CCCCCCCCCCCCCCC)COP(=O)([O-])OCC[N+](C)(C)C.NC(=O)C1=CN([C@@H]2O[C@H](COP(=O)([O-])OP(=O)([O-])OC[C@H]3O[C@@H](N4C=NC5=C4N=CN=C5N)[C@H](OP(=O)([O-])[O-])[C@@H]3O)[C@@H](O)[C@H]2O)C=CC1.[H+]>>CCCCCCCCCCCCCCCC(=O)OC[C@H](COP(=O)([O-])OCC[N+](C)(C)C)OC(=O)CCCCCCO.NC(=O)C1=CC=C[N+]([C@@H]2O[C@H](COP(=O)([O-])OP(=O)([O-])OC[C@H]3O[C@@H](N4C=NC5=C4N=CN=C5N)[C@H](OP(=O)([O-])[O-])[C@@H]3O)[C@@H](O)[C@H]2O)=C1
Status: approved, chemically balanced.

Enzymes curated in Swiss-Prot (7 proteins, 7 organisms):
- Homo sapiens (Human): AKR1B1, Aldo-keto reductase family 1 member B1 (P15121; experimental; PMID:17381426)
- Mus musculus (Mouse): Akr1b1, Aldo-keto reductase family 1 member B1 (P45376; experimental; PMID:17381426)
- Bos taurus (Bovine): AKR1B1, Aldo-keto reductase family 1 member B1 (P16116; by similarity)
- Drosophila melanogaster (Fruit fly): Ar1, Aldo-keto reductase 1B (M9PF61; by similarity)
- Oryctolagus cuniculus (Rabbit): AKR1B1, Aldo-keto reductase family 1 member B1 (P15122; by similarity)
- Rattus norvegicus (Rat): Akr1b1, Aldo-keto reductase family 1 member B1 (P07943; by similarity)
- Sus scrofa (Pig): AKR1B1, Aldo-keto reductase family 1 member B1 (P80276; by similarity)

Literature: PMID:17381426
